# Anaphase-promoting complex
Organism: Mus musculus
Source: CORUM 5.0

Subunits:
Anapc1
Anapc10
Anapc2
Anapc4
Anapc5
Anapc7
Ccdc27
Cdc16
Cdc23